Caption: Interventions aimed at cytokines may target different levels: regulation of cytokine production via interference with transcriptin factors, interference with procytokine activation by proteolytic enzyme inhibition, direct blocking of the cytokine, and interference with the cytokine receptor or signaling pathway.
Paper: Reprogramming the Host Response in Bacterial Meningitis: How Best To Improve Outcome?. M. van der Flier, et al. Clin Microbiol Rev. 2003 Jul;16(3):415-429. PMC164224, F2
Pathway figure: Cytokine, and interference with the cytokine receptor or signaling pathway
